Organism: Homo sapiens
Source: CellTypist, cell subtype

Members (7):
- CCDC50, FCGR2C, FMO2, IL3RA, IRF7, MYBPH, TRBV11-3

Category: pDC precursor